Pathway: tricarboxylic acid cycle
Organism: Ascaris suum (Pig roundworm) (Ascaris lumbricoides)

Class: Carbohydrate metabolism

Sub-pathway: fumarate from succinate (eukaryal route)
Step 1 of 1: Succinate dehydrogenase [ubiquinone] flavoprotein subunit 2, mitochondrial, gene SDHA2, UniProt Q8WSR3, EC 1.3.5.1
  a ubiquinone + succinate => a ubiquinol + fumarate [RHEA:13713] PMID:10743611, PMID:12742584, PMID:17933581, PMID:7822332
  Cofactors: FAD
  Location: Mitochondrion inner membrane; Peripheral membrane protein; Matrix side
  Evidence for the pathway: experimental (PMID:17933581)
Step 1 of 1: Succinate dehydrogenase [ubiquinone] iron-sulfur subunit, mitochondrial, gene SDHB, UniProt O44074, EC 1.3.5.1
  a ubiquinone + succinate => a ubiquinol + fumarate [RHEA:13713] PMID:10743611, PMID:12742584, PMID:17933581, PMID:26198225, PMID:2843227, PMID:7822332, PMID:8435436
  a rhodoquinol + fumarate => a rhodoquinone + succinate [RHEA:75711] PMID:10743611, PMID:12742584, PMID:17933581, PMID:2843227, PMID:7822332, PMID:8435436
  Cofactors: [2Fe-2S] cluster, [3Fe-4S] cluster, [4Fe-4S] cluster
  Regulation: Inhibited by the fungicide flutolanil.
  Location: Mitochondrion inner membrane; Peripheral membrane protein; Matrix side
  Evidence for the pathway: experimental (PMID:7822332)
Step 1 of 1: Succinate dehydrogenase [ubiquinone] cytochrome b large subunit, mitochondrial, gene SDHC, UniProt P92506
  Cofactors: heme b
  Location: Mitochondrion inner membrane; Multi-pass membrane protein
  Function: Membrane-bound large subunit (CybL) of the mitochondrial electron transport chain complex II, which together with the membrane-bound small subunit (CybS), anchor the catalytic subunits to the inner mitochondria membrane (PubMed:10743611, PubMed:12742584, PubMed:2843227, PubMed:8435436). During the free-living egg-larvae stages, which occur in an aerobic environment, complex II acts as a succinate dehydrogenase by transferring electrons from succinate to ubiquinone (PubMed:10743611, PubMed:12742584, PubMed:8435436). During the parasitic larvae and adult stages, which occur in an anaerobic environment, complex II acts as a fumarate reductase by transferring electrons from rhodoquinol to fumarate (PubMed:10743611, PubMed:12742584, PubMed:8435436).
  Evidence for the pathway: experimental (PMID:12742584)
Step 1 of 1: Succinate dehydrogenase [ubiquinone] cytochrome b small subunit 2, gene SDHD2, UniProt Q8WSR2
  Cofactors: heme b
  Location: Mitochondrion inner membrane; Multi-pass membrane protein
  Function: Membrane-bound small subunit (CybS) of the mitochondrial electron transport chain complex II, which together with the membrane-bound large subunit (CybL), anchor the catalytic subunits to the inner mitochondria membrane (PubMed:12742584, PubMed:17933581, PubMed:8435436). During the free-living egg-larvae stages, which occur in an aerobic environment, complex II acts as a succinate dehydrogenase by transferring electrons from succinate to ubiquinone (PubMed:12742584, PubMed:17933581, PubMed:8435436).
  Evidence for the pathway: experimental (PMID:12742584)
